EC 1.14.14.76: ent-isokaurene C2/C3-hydroxylase

Reaction catalysed:
- ent-isokaurene + 2 reduced [NADPH--hemoprotein reductase] + 2 O2 = ent-isokaurene-2beta,3beta-diol + 2 oxidized [NADPH--hemoprotein reductase] + 2 H2O + 2 H(+)
Other names: CYP71Z6; ent-isokaurene C2-hydroxylase
Comments:
- This cytochrome P450 (heme thiolate) enzyme has been characterized from the plant Oryza sativa (rice).
- It may be involved in production of oryzadione.
- Formerly EC 1.14.13.143.
Class: Oxidoreductases (EC 1.-.-.-) > Acting on paired donors, with incorporation or reduction of molecular oxygen. The oxygen incorporated need not be derived from O2 (EC 1.14.-.-) > With reduced flavin or flavoprotein as one donor, and incorporation of one atom of oxygen (EC 1.14.14.-)
Rhea reactions: ent-isokaurene + 2 reduced [NADPH--hemoprotein reductase] + 2 O2 = ent-isokaurene-2beta,3beta-diol + 2 oxidized [NADPH--hemoprotein reductase] + 2 H2O + 2 H(+) (RHEA:56336)
Cofactors recorded on its proteins: heme (1)

Swiss-Prot proteins (1 in 1 organisms):
- Oryza sativa subsp. japonica (Rice): CYP71Z6 (A3A871)
